Text mining of the figure suggests these Homo sapiens genes: KRAS, MTOR, HRAS, IRS1

Caption: Acquired resistance mechanism of covalent KRAS (G12C) inhibitors. The figure on the left blue background represents cells that are sensitive to KRAS (G12C) inhibitors, while the figure on right red background represents cells that are resistant to inhibitors. The black dotted line represents inhibition of KRAS signalling in the presence of KRAS (G12C) inhibitors. The solid red lines represent the resistance mechanisms identified after the use of KRAS (G12C) inhibitors, including the relief of ERK-mediated feedback inhibition, which reactivates the MAPK pathway by wild-type RAS (NRAS and HRAS) or new synthetic KRAS (G12C); the activation of other bypasses, such as PI3K activation by the IGFR–IRS1 pathway and secondary or additional mutations in KRAS. This figure generated from BioRender
Paper: KRAS mutation: from undruggable to druggable in cancer. Lamei Huang, et al. Signal Transduct Target Ther. 2021;6:386. PMC8591115, F7
Pathway figure: KRAS mutation: from undruggable to druggable in cancer
